D-glycero-D-manno-heptose 7-phosphate biosynthesis in Campylobacter concisus (strain 13826)

Class: Carbohydrate biosynthesis

Sub-pathway: D-glycero-alpha-D-manno-heptose 7-phosphate and D-glycero-beta-D-manno-heptose 7-phosphate from sedoheptulose 7-phosphate
Step 1 of 1: Phosphoheptose isomerase, gene gmhA (Ccon26_11770), UniProt A7ZE25, EC 5.3.1.28
  2 D-sedoheptulose 7-phosphate = D-glycero-alpha-D-manno-heptose 7-phosphate + D-glycero-beta-D-manno-heptose 7-phosphate [RHEA:27489]
  Cofactors: Zn(2+)
  Location: Cytoplasm
  Function: Catalyzes the isomerization of sedoheptulose 7-phosphate in D-glycero-D-manno-heptose 7-phosphate.
  Evidence for the pathway: by sequence model
